MNXR153750: 10-methyl-dodecanoyl-ACP malonyl-acyl-carrier-protein C-acyltransferase decarboxylating

Reaction: 10-methyl-dodecanoyl-ACP (MNXM1091489) + carboxyacetyl-[acyl-carrier protein] (MNXM731937) = 12-methyl-3-oxo-tetra-decanoyl-ACP (MNXM1091497) + CO2 (MNXM13) + acyl carrier protein
Not balanced or not checked.
Compounds:
- 10-methyl-dodecanoyl-ACP (MNXM1091489; biggM:10mdACP)
- carboxyacetyl-[acyl-carrier protein] (MNXM731937; chebi:17330), C3H3O3S*, charge 0, SMILES [*]SC(=O)CC(=O)O
- 12-methyl-3-oxo-tetra-decanoyl-ACP (MNXM1091497; biggM:123oxtACP)
- CO2 (MNXM13; chebi:16526), CO2, charge 0, SMILES O=C=O
- acyl carrier protein (named as in the source reaction)

The same reaction in each source database:
- BiGG 10MDOD (10-methyl-dodecanoyl-ACP malonyl-acyl-carrier-protein C-acyltransferase decarboxylating): Acyl carrier protein + CO2 CO2 + 12-methyl-3-oxo-tetra-decanoyl-ACP = H+ + Malonyl-[acyl-carrier protein] + 10-methyl-dodecanoyl-ACP
